PINK1/Parkin and non-PINK1/Parkin pathways in mitophagy
Advances in understanding mitophagy's role in lung injury. Wenyu Du, et al. Chin J Traumatol. 2026 May;29(3). PMC13184475, F1

The PINK1/Parkin and non-PINK1/Parkin pathways in mitophagy. Under ROS stimulation, mitochondria are damaged, leading to mitophagy activation. In the PINK1/Parkin pathway, PINK1 accumulates on the outer mitochondrial membrane, recruiting and activating Parkin. Parkin ubiquitinates damaged mitochondrial proteins, facilitating the recruitment of autophagy receptors such as SQSTM1 and OPTN, and promoting autophagosome formation through LC3. In the non-PINK1/Parkin pathways: ①Autophagy receptors on the outer mitochondrial membrane, such as NIX, BNIP3, and FUN14 domain-containing protein 1, directly bind to LC3, mediating mitophagy; ② PINK1 directly recruits OPTN and NDP52 to mitochondria, triggering autophagy and autophagosome membrane expansion through ULK1, DFCP1, and WIPI; ③ Other E3 protein ligases generate ubiquitin chains on the outer mitochondrial membrane, thereby recruiting autophagy receptors and triggering mitochondrial autophagy. Finally, autophagosomes fuse with lysosomes, where the mitochondria are degraded.ROS: reactive oxygen species; PINK1: phosphatase and tensin homolog-induced kinase 1; Parkin: E3 ubiquitin-protein ligase parkin; NIX: NIP3-like protein X; BNIP3: BCL2/adenovirus E1B 19-kDa protein-interacting protein 3; FUNDC1: FUN14 domain-containing protein 1; OPTN: optineurin; NDP52: nuclear dot protein 52 kDa; p62: sequestosome 1 (SQSTM1); Ub: Ubiquitin; Gp78: glycoprotein 78; SIAH1: seven in absentia homolog 1; SMURF1: SMAD ubiquitination regulatory factor 1; ARIH1: Ariadne RING finger protein 1; ULK1: unc-51-like kinase 1; WIPI: WD repeat domain phosphoinositide-interacting protein; DFCP1: double FYVE domain-containing protein 1; LC3: microtubule-associated protein 1A/1B-light chain 3

Text mining of the figure suggests these Homo sapiens genes: OPTN, PINK1, FUNDC1, BNIP3, ULK1, ARIH1, SMURF1, SIAH1
